Putative N-acetyltransferase 8B (gene NAT8B, UniProt Q9UHF3, HMDBP12653); also called Acetyltransferase 1, Camello-like protein 2, ATase1

Organism: Homo sapiens
EC: 2.3.1.-
Specific function: May have a lysine N-acetyltransferase activity catalyzing peptidyl-lysine N6-acetylation of various proteins. Thereby, may regulate apoptosis through the acetylation and the regulation of the expression of PROM1 (PubMed:24556617). May also regulate amyloid beta-peptide secretion through acetylation of BACE1 and the regulation of its expression in neurons (PubMed:19011241).
Domains: Acetyltransf_1 (PF00583)

Pathways
Glutathione metabolism (map00480)

Associated metabolites
beta-Peptide

Gene Ontology
Biological process: negative regulation of apoptotic process; gastrulation with mouth forming second; amyloid fibril formation; amyloid-beta metabolic process; peptidyl-lysine N6-acetylation; positive regulation of gene expression
Cellular component: endoplasmic reticulum-Golgi intermediate compartment membrane; integral to membrane; endoplasmic reticulum-Golgi intermediate compartment; endoplasmic reticulum membrane
Molecular function: N-acetyltransferase activity; lysine N-acetyltransferase activity

References
PMID 11397015, PMID 19011241, PMID 16395595, PMID 24556617